TRNA-queuosine biosynthesis in Xanthomonas citri pv. citri (strain 306)

Class: tRNA modification

Member: S-adenosylmethionine:tRNA ribosyltransferase-isomerase, gene queA (XAC2514), UniProt Q8PJL6, EC 2.4.99.17
  7-aminomethyl-7-carbaguanosine(34) in tRNA + S-adenosyl-L-methionine = epoxyqueuosine(34) in tRNA + adenine + L-methionine + 2 H(+) [RHEA:32155]
  Location: Cytoplasm
  Evidence for the pathway: by sequence model
Member: NADPH-dependent 7-cyano-7-deazaguanine reductase, gene queF (XAC3846), UniProt Q8PFX6, EC 1.7.1.13
  7-aminomethyl-7-carbaguanine + 2 NADP(+) = 7-cyano-7-carbaguanine + 2 NADPH + 3 H(+) [RHEA:13409]
  Location: Cytoplasm
  Function: Catalyzes the NADPH-dependent reduction of 7-cyano-7-deazaguanine (preQ0) to 7-aminomethyl-7-deazaguanine (preQ1).
  Evidence for the pathway: by sequence model
Member: Queuine tRNA-ribosyltransferase, gene tgt (XAC2513), UniProt Q8PJL7, EC 2.4.2.29
  7-aminomethyl-7-carbaguanine + guanosine(34) in tRNA = 7-aminomethyl-7-carbaguanosine(34) in tRNA + guanine [RHEA:24104]
  Cofactors: Zn(2+)
  Evidence for the pathway: by sequence model
